Reaction: 3 Malonyl-CoA + n-Valeryl-CoA <-> Unknown + 4 Coenzyme A + 3 CO2 (SABIO-RK)

Medicago sativa: naringenin-chalcone synthase (EC 2.3.1.74), CHS2 (P30074). Source: Expanding the biosynthetic repertoire of plant type III polyketide synthases by altering starter molecule specificity (PMID 11959984).
  n-Valeryl-CoA + Malonyl-CoA => Coenzyme A + CO2 + Unknown; recombinant; pH 7, 25 °C; concentration(Malonyl-CoA) 0.0005 M, Km(n-Valeryl-CoA) 4.5e-06 M, concentration(n-Valeryl-CoA) 5e-07 to 0.00018 M, kcat/Km(n-Valeryl-CoA) 6889 M^-1 s^-1, kcat 0.031 s^-1
  n-Valeryl-CoA + Malonyl-CoA => CO2 + Coenzyme A + Unknown
  n-Valeryl-CoA + Malonyl-CoA => Coenzyme A + CO2 + Unknown
Ruta graveolens: acridone synthase (EC 2.3.1.159), ACS2 (Q9FSC0). Source: Expanding the biosynthetic repertoire of plant type III polyketide synthases by altering starter molecule specificity (PMID 11959984).
  n-Valeryl-CoA + Malonyl-CoA => CO2 + Unknown + Coenzyme A; recombinant; pH 7, 25 °C; kcat/Km(n-Valeryl-CoA) 180 M^-1 s^-1, kcat 0.001833 s^-1, concentration(Malonyl-CoA) 0.0005 M, concentration(n-Valeryl-CoA) 5e-07 to 0.00018 M, Km(n-Valeryl-CoA) 9.9e-06 M